Diuron
Homo sapiens, Comparative Toxicogenomics Database, MeSH D004237

Diuron results in decreased expression of mRNA:
- A2M, AARS1, ABCA7, ABCG1, ABHD11, ABTB2, ACAA2, ACIN1, ACLY, ACOT8, ACSL6, ACTB, ACTG1, ACTN4, ADA, ADK, AEN, AGTRAP, AHI1, AIF1, AIM2, AK1, AKR1A1, AKR1B1, ANAPC15, ANGEL1, ANKRD36, ANKRD36B, ANKRD36C, ANKRD44-AS1, ANP32B, ANXA1, ANXA6, AOAH, AP1AR, APOBEC3C, APOBEC3F, APOBEC3G, APOBEC3H, APOC1, APRT, ARF4, ARFGAP3, ARHGDIB, ARID1A, ARL6IP5, ARPC2, ARPC3, ARPC4, ARRB1, ARRDC1-AS1, ARRDC3, ASB2, ASS1, ATF4, ATP1B1, ATP5F1E, ATP5IF1, ATP5MF, ATP5PB, ATP5PD, ATP6V0B, BANF1, BDP1, BET1, BIN2, BISPR, BNIP3L, BPTF, BRCC3, BRI3, BRK1, BTAF1, BTG1, BTG2, BTN3A1, BTN3A2, C12orf57, C12orf75, C15orf61, C16orf54, C1orf174, C1orf54, C1RL-AS1, TSLIG2, C2orf68, C3orf18, CA2, CALM1, CALR, CAMK1, CANX, CAPN1, CCDC163, CCDC167, CCDC88B, CCL3, CCL4L1, CCL5, CCND2, CCNG1, CCR1, CCR2, CCR5, CCR6, CCR7, CD37, CD3D, CD3G, CD40LG, CD44, CD48, CD52, CD53, CD69, CD70, CDC14A, CDC42, CDC6, CDK2AP2, CDKN2A, CDKN2B-AS1, CEBPB, CEP63, CFDP1, CFL1, CHI3L1, CHLSN, CHMP5, CISH, CKS1B, CLEC2B, CLEC2D, CLIC1, CLIC4, CLIP4, CLSPN, CNTRL, COMMD1, COMT, COQ8A, COX6C, COX8A, COXFA4, CRIM1, CSDE1, CSF1, CSGALNACT2, CTSC, CTSW (PMID 35967413)
- CXCR3, CXCR4, CYB561D1, CYB5B, CYBA, CYP1B1, CYSTM1, CYTIP, DANCR, DBNL, DCXR, DDIT3, DDX5, DDX55, DEDD2, DENND11, DESI1, DHCR24, DHRS1, DIPK1A, DNAJB9, DNAJC15, DOK2, DPAGT1, DPEP2, DUSP6, DYNLL1, EBP, EEF1A1, EID1, EIF1, ELP6, EML4, ENO1, EPB41, ERG28, ERI1, ERMP1, ERN1, ERO1A, ESYT1, ETS1, EWSR1, FAM3C, FASTKD3, FBXO6, FCGRT, FCMR, FCRL6, FDFT1, FDX1, FIS1, FKBP1A, FN1, FRMD8, FTH1, FTL, GALT, GAS5, GBP2, GIHCG, GINM1, GK, GLIPR2, GLO1, GLUL, GM2A, GMFG, GNA15, GNAI2, GNGT2, GNL3, GNLY, GNPDA1, GOLGB1, GPNMB, GPR15, GPR68, GPX4, GRAP2, GRK2, GTF2F2, GTF2H5, GTF3C6, GUSBP11, GUSBP14, GYG1, GZMA, HCST, HDLBP, HEATR9, HEMK1, HEXA, HINT2, HLA-A, HLA-B, HLA-F, HLA-F-AS1, HM13, HMGB2, HMGCR, HMGN5, HMOX2, HNRNPA2B1, HNRNPM, HOPX, HPS1, HSP90AA1, HSP90B1, HSPA13, HSPA5, HSPA8, ID2, IDI1, IDNK, IER5, IFI27, IFITM1, IFITM2, IFNG, IGLL5, IKZF3, IL10RA, IL32, IL4, IL7R, IMPDH2, ISG20, ITGA1, ITGA4, ITGAE, ITGAL, ITGB2, ITGB2-AS1, ITK, ITM2B, ITPR2, ITPRIPL2, JAK3, JPT1, JUND, KCTD7, KDELR2, BLTP1, KLF10, KLHL6, KNOP1, KRTCAP2, LAIR2, LAMP2 (PMID 35967413)
- LARS1, LCK, LCLAT1, LCP1, LDLR, LETMD1, LFNG, LGALS1, LIG1, LIMD2, LINC00504, LINC00892, LINC01260, LINC01873, LINC02273, LINC02482, LIPT1, LMAN1, LPAR6, LPXN, LRPAP1, LRRN3, LST1, LTB, LUC7L3, LURAP1L, LY96, LYAR, LYSMD3, LYZ, LZTFL1, MAB21L3, MALAT1, MANF, MAP2K1, MAP3K13, MAP4K4, MCRS1, MDFIC, MDN1, MED11, MEI1, MFAP5, MGAT4B, MGST2, MIB2, MLEC, MMP12, MMP24OS, MOSPD3, MPHOSPH8, MRPL13, MRPL37, MRPL47, MRPL54, MS4A1, MSMO1, MTERF3, MTFP1, MTHFD2, MVP, MX1, MYH7B, MYL12A, MYL12B, MYL6, MYO1G, MYPOP, NAA20, NANS, NAP1L1, NAT14, NCDN, NCF4, NCR3, NDFIP2, NDUFA12, NDUFA13, NDUFA3, NDUFB1, NDUFB3, NDUFB8, NEAT1, NEDD9, NEK1, NFATC3, NFIC, NINJ2, NKG7, NMI, NPC2, NSMAF, NUCB2, OAS3, OCIAD2, ODAPH, ODC1, OFD1, OR4D2, ORMDL2, OSER1, OSTC, OTUB1, P2RY10, PABPC4, PACC1, PAQR7, PARD6B, PARK7, PARP9, PCNA, PCNP, PDCL, PDE7B, PELATON, PFDN1, PFN1, PGK1, PGM3, PHF3, PIM1, PLAAT3, PLEK, PLEKHO1, PLIN2, PLPP5, PLPP6, PMF1, PNISR, PNPLA6, POGLUT3, POLH, POLR2K, POP5, PPARA, PPHLN1, PPIA, PPIB, PPM1M, PPP1CA, PPP1R15A, PPP2R3B, PRDX6, PRKCE, PRKD2, PRRC2C, PSAP, PSMA2, PSMA5, PSMB3 (PMID 35967413)
- PSMB9, PSME1, PSME2, PSTPIP1, PTMA, PTPN6, PTPN7, PTPRE, PTRHD1, PUS10, PYCARD, PYCR1, RAB1A, RAB1B, RAB29, RAB37, RABGAP1L, RABGGTB, RAC1, RAD51AP1, RASAL3, RBBP9, RBFOX2, RBM3, RBM39, RBX1, RCBTB2, RFC1, RFX3, RFXANK, RGL4, RGS1, RGS2, RHOA, RHOC, RHOG, RN7SK, RNASE4, RNASE6, RNF113A, RNF167, RNF24, RNF44, RPA1, RPL14, RPL17, RPL23, RPL24, RPL27A, RPL28, RPL32P3, RPL37, RPL38, RPLP2, RPN2, RPS11, RPS12, RPS21, RPS24, RPS26, RPS27L, RSRC2, RTF2, RTN3, RTP4, RUNX1, S100A4, S100A6, SAP18, SARAF, SASH3, SAT2, SDCBP, SEC11C, SEC61G, SELENOK, SELENOS, SEPTIN1, SERP1, SETD1A, SETD2, SFXN1, SH3BGRL3, SHLD2, SIPA1L1, SIRPG, SIT1, SIX4, SKAP1, SKP2, SLAMF7, SLAMF8, SLC25A20, SLC25A51, SLC25A6, SLC35A4, SLC35B1, SLC35B4, SLC38A2, SLC3A2, SLC71A2, SLC7A11, SLC8A1-AS1, NHERF1, SLFN11, SLFN5, SMC6, SNHG1, SNHG16, SNHG8, SNRPB2, SNRPG, SOS1, SOX4, SP110, SPCS2, SPINK2, SPN, SPP1, SPSB3, SQSTM1, SRA1, SRP14, SRSF3, SRSF7, SSBP1, SSR1, SSR2, SSR3, SSR4, STAT5B, STAU1, STOM, STT3A, STX3, STX5, SUB1, SYNE2, SYTL2, TAF1D, TAPBP, TBCB, TCF4, TCTA, TENT5C, TESC, TGIF1, THAP11, THEMIS, THOC7 (PMID 35967413)
- TIMM8B, TIPARP, TMBIM4, TMED10, TMED2, TMEM116, TMEM140, TMEM147, TMEM14B, TMEM167B, TMEM258, CDC50A, TMEM38B, TMEM39A, TMEM43, TMEM91, TMSB10, TMSB4X, TNF, TNFAIP3, TIPE2, TNFRSF14-AS1, TNFSF10, TOMM7, TOP1, TP53I13, TPM3, TPST2, TPT1, TPTE2P5, TRA2B, TRAF3IP3, TRPM7, TSC22D3, TSPAN4, TSTD1, TTC28-AS1, TTC3, TTN, TUBA4A, TUT4, TXNDC17, TXNDC9, TXNIP, UAP1, UBA52, UBASH3A, UBB, UBE2N, UBL5, UBXN1, UCP2, UFM1, UNC119B, UPK3BL2, UPP1, USB1, USO1, VAV1, VIM, VPS13A, VPS35, WDR54, XAF1, XCL1, XCL2, XYLT1, YDJC, YIPF4, ZCCHC8, ZFAND2A, ZNF202, ZNF207, ZNF317, ZNF574, ZNF581, ZNHIT1, ZRANB2, ZSWIM8 (PMID 35967413)
- ANLN, SOWAHA (PMID 24172598)

Diuron metabolite results in increased expression of mRNA:
- ACKR3, ACVR1C, ADAMTS9, ADGRE2, AKR1C1, AKR1C2, AKR1C3, ANTXR2, ATP6V0D2, BMP6, C1orf210, C3, CDCP1, CEACAM1, CFAP20DC, CLEC2B, CLGN, CSTB, CYP1A1, CYP1B1, CYP4F3, DNER, DPP4, ENO2, ENTPD3, FYB1, GJB6, H2AC6, HAS2, HPGD, HSD17B2, IGFBP3, IL1RN, IL33, KCNJ2, KRT34, KRT6B, LAMB3, LINC00520, MAF, MCTP1, MICAL2, MMP1, MMP10, MUC1, MUC16, MYO10, NDRG1, NT5DC4, NT5E, OSTM1, PAG1, PAPPA, PGBD5, PI3, PLAUR, PLD5, PNLIPRP3, PRDM1, PTGS2, PTPRZ1, RARRES1, RBCK1, RORA, S100A8, S100P, SCD, SCG5, SERPINB2, SLC16A6, SLC1A6, SLCO4A1, SPRR1B, SUN3, TIMP1, TMCC3, TMEM117, TMEM132B, TMEM154, TNFRSF10D, TNFSF13B, TRIM73, ZBTB1 (PMID 24172598)

Diuron metabolite results in decreased expression of mRNA:
- AJUBA, ANP32E, AOX1, ATF3, AXL, CCN1, CCN2, CEP126, CFAP263, CFAP300, CLDN11, ERP27, FKBP1B, FSTL1, GASK1B, HCAR3, ID3, IL6, KIF20A, KLHL13, KLRC3, KLRG2, KNL1, MATN3, MIR1915HG, MSRB3, NEDD9, NNMT, NUSAP1, OXCT1, PDK4, PER2, PLK2, PRNP, PTGER4, RRAD, SCEL, SOHLH2, SPC24, TAF9B, TENT5B, TMEM40, TIPE1, TRIM59, TRIM6, VGLL1 (PMID 24172598)

Diuron affects the expression of mRNA:
- ATP2B4, CCND3, CD58, CORO1A, FERMT3, FHOD1, MAEA, MMP25, PLAAT4, RAC2 (PMID 35967413)

Diuron results in increased expression of mRNA:
- CYP2A6, CYP2B6, CYP3A4 (PMID 22310298)
- CYP1A1, CYP1A2 (PMID 21784029)

Diuron results in increased expression of protein:
- CYP1A1, CYP1A2 (PMID 21784029)
- CYP3A7 (PMID 8812189)

Diuron results in decreased secretion of protein:
- GZMB, IFNG, TNF (PMID 35967413)

Diuron results in decreased expression of protein:
- IFNG, IL5, TNF (PMID 10883730)

Diuron results in increased activity of protein:
- CYP1A1 (PMID 8812189)
- NR1I2 (PMID 28728110)

Diuron binds to protein:
- AHR (PMID 16705413)

Diuron results in increased expression of:
- MIR3135B (PMID 35967413)

Interactions in context:
- Diuron binds to and results in increased activity of AHR protein (PMID 16788953)
- Dihydrotestosterone inhibits the reaction [Diuron results in increased activity of AR protein] (PMID 15064155)
- Diuron inhibits the reaction [[6-fluorotestosterone co-treated with Norgestrel] binds to and results in increased activity of AR protein] (PMID 33049310)
- Diuron inhibits the reaction [Metribolone results in increased activity of AR protein] (PMID 18324785)
- Diuron inhibits the reaction [CGB3 protein results in increased abundance of Testosterone] (PMID 19368227)
- Diuron binds to and results in increased activity of ESR1 protein (PMID 33049310)
- Diuron binds to and results in increased activity of ESR2 protein (PMID 33049310)
- MIR21 inhibits the reaction [Diuron results in decreased secretion of GZMB protein] (PMID 35967413)
- MIR3135B promotes the reaction [Diuron results in decreased secretion of TNF protein] (PMID 35967413)
- Diuron binds to and results in increased activity of NR1I2 protein (PMID 21115097, 33049310)
- [Pesticides results in increased abundance of Diuron] which results in increased secretion of TSHB protein (PMID 31362416)

Effects on cell and tissue processes:
- Diuron inhibits the reaction [Testosterone results in increased androgen receptor signaling pathway] (PMID 19368227)
- Diuron results in increased negative regulation of T cell proliferation, in T-Lymphocytes, Cell Line (PMID 35967413)
- Diuron inhibits the reaction [CGB3 protein results in increased ovulation from ovarian follicle], in Ovarian Follicle (PMID 19368227)
- [alpha-naphthoflavone results in decreased oxidative demethylation] which results in decreased metabolism of Diuron, in Placenta, Microsomes (PMID 30010034)
- [alpha-naphthoflavone results in decreased oxidative demethylation] which results in decreased metabolism of Diuron, in Trophoblasts, Cell Line, Tumor (PMID 30010034)
- [alpha-naphthoflavone results in decreased oxidative demethylation] which results in decreased metabolism of Diuron, in Microsomes, Liver (PMID 30010034)
- Diuron inhibits the reaction [Estradiol results in increased positive regulation of intracellular estrogen receptor signaling pathway] (PMID 19368227)
- [[Pesticides results in increased abundance of Diuron] which results in increased positive regulation of thyroid hormone generation] which results in increased secretion of TSHB protein, in Serum (PMID 31362416)
- [alpha-naphthoflavone results in decreased xenobiotic metabolic process] which results in decreased metabolism of Diuron, in Placenta, Microsomes (PMID 30010034)
- [alpha-naphthoflavone results in decreased xenobiotic metabolic process] which results in decreased metabolism of Diuron, in Trophoblasts, Cell Line, Tumor (PMID 30010034)
- [alpha-naphthoflavone results in decreased xenobiotic metabolic process] which results in decreased metabolism of Diuron, in Microsomes, Liver (PMID 30010034)
